# BARD1-BRCA1-CSTF64 complex

Organism: Homo sapiens
Source: CORUM
Purification: anti bait coimmunoprecipitation
Reference: PMID 11257228

DNA damage increases formation of a CstF-BARD1-BRCA1 inhibitory complex. Complex formation represses polyadenylation of mRNA.

Subunits (3):
- BARD1 (BRCA1 associated RING domain 1): BRCA1-associated RING domain protein 1
- BRCA1 (BRCA1 DNA repair associated): Breast cancer type 1 susceptibility protein
- CSTF2 (cleavage stimulation factor subunit 2): Cleavage stimulation factor subunit 2

Functions: nucleus; DNA damage response; RNA 3'-end processing; mRNA 3'-end processing
Disease: BRCA1 is involved in breast cancer.
